# [Reduced NADPH---hemoprotein reductase] (part 3 of 3)
KEGG compound C03024

Reactions
* ent-Sandaracopimaradien-3beta-ol + [Reduced NADPH---hemoprotein reductase] + Oxygen <=> Oryzalexin E + [Oxidized NADPH---hemoprotein reductase] + H2O (R11657, EC 1.14.14.122, 1.14.13.192)
* ent-Sandaracopimaradien-3beta-ol + [Reduced NADPH---hemoprotein reductase] + Oxygen <=> Oryzalexin D + [Oxidized NADPH---hemoprotein reductase] + H2O (R11658, EC 1.14.14.123, 1.14.13.193)
* (S)-cis-N-Methylcanadine + [Reduced NADPH---hemoprotein reductase] + Oxygen <=> (S)-1-Hydroxy-cis-N-methylcanadine + [Oxidized NADPH---hemoprotein reductase] + H2O (R11687, EC 1.14.14.166)
* (S)-1-Hydroxy-cis-N-methylcanadine + [Reduced NADPH---hemoprotein reductase] + Oxygen <=> (13S,14R)-1,13-Dihydroxy-cis-N-methylcanadine + [Oxidized NADPH---hemoprotein reductase] + H2O (R11688, EC 1.14.14.163)
* (13S,14R)-13-O-Acetyl-1-hydroxy-cis-N-methylcanadine + [Reduced NADPH---hemoprotein reductase] + Oxygen <=> (13S,14R)-13-O-Acetyl-1,8-dihydroxy-cis-N-methylcanadine + [Oxidized NADPH---hemoprotein reductase] + H2O (R11690, EC 1.14.14.167)
* (E)-Phenylacetaldoxime + [Reduced NADPH---hemoprotein reductase] + Oxygen <=> Mandelonitrile + [Oxidized NADPH---hemoprotein reductase] + 2 H2O (R11732, EC 1.14.14.44)
* Phenylacetonitrile + [Reduced NADPH---hemoprotein reductase] + Oxygen <=> Mandelonitrile + [Oxidized NADPH---hemoprotein reductase] + H2O (R11733, EC 1.14.14.44, 1.14.14.77)
* Indole-3-acetaldehyde oxime + [Reduced NADPH---hemoprotein reductase] + Glutathione + Oxygen <=> S-[(E)-N-Hydroxy(indol-3-yl)acetimidoyl]-L-glutathione + [Oxidized NADPH---hemoprotein reductase] + 2 H2O (R11734, EC 1.14.14.45)
* Indole-3-acetaldehyde oxime + [Reduced NADPH---hemoprotein reductase] + Oxygen <=> Indole-3-acetaldoxime N-oxide + [Oxidized NADPH---hemoprotein reductase] + H2O (R11735, EC 1.14.14.45)
* (E)-Phenylacetaldoxime + [Reduced NADPH---hemoprotein reductase] + Glutathione + Oxygen <=> S-[(Z)-N-Hydroxy(phenyl)acetimidoyl]-L-glutathione + [Oxidized NADPH---hemoprotein reductase] + 2 H2O (R11737, EC 1.14.14.45)
* (E)-Phenylacetaldoxime + [Reduced NADPH---hemoprotein reductase] + Oxygen <=> 1-aci-Nitro-2-phenylethane + [Oxidized NADPH---hemoprotein reductase] + H2O (R11738, EC 1.14.14.45)
* Jasmonoyl-L-amino acid + [Reduced NADPH---hemoprotein reductase] + Oxygen <=> 12-Hydroxyjasmonoyl-L-amino acid + [Oxidized NADPH---hemoprotein reductase] + H2O (R11806, EC 1.14.14.48)
* 12-Hydroxyjasmonoyl-L-amino acid + 2 [Reduced NADPH---hemoprotein reductase] + 2 Oxygen <=> 12-Hydroxy-12-oxojasmonoyl-L-amino acid + 2 [Oxidized NADPH---hemoprotein reductase] + 3 H2O (R11807, EC 1.14.14.49)
* 12-Hydroxyjasmonoyl-L-amino acid + [Reduced NADPH---hemoprotein reductase] + Oxygen <=> 12-Oxojasmonoyl-L-amino acid + [Oxidized NADPH---hemoprotein reductase] + 2 H2O (R11808, EC 1.14.14.49)
* 12-Oxojasmonoyl-L-amino acid + [Reduced NADPH---hemoprotein reductase] + Oxygen <=> 12-Hydroxy-12-oxojasmonoyl-L-amino acid + [Oxidized NADPH---hemoprotein reductase] + H2O (R11809, EC 1.14.14.49)
* 16-Methoxytabersonine + [Reduced NADPH---hemoprotein reductase] + Oxygen <=> (3R)-3-Hydroxy-16-methoxy-1,2-didehydro-2,3-dihydrotabersonine + [Oxidized NADPH---hemoprotein reductase] + H2O (R11810, EC 1.14.14.50)
* Tabersonine + [Reduced NADPH---hemoprotein reductase] + Oxygen <=> (3R)-3-Hydroxy-1,2-didehydro-2,3-dihydrotabersonine + [Oxidized NADPH---hemoprotein reductase] + H2O (R11811, EC 1.14.14.50)
* 2-(L-Cystein-S-yl)-2-(1H-indol-3-yl)acetonitrile + 2 [Reduced NADPH---hemoprotein reductase] + 2 Oxygen <=> Camalexin + Hydrogen cyanide + CO2 + 2 [Oxidized NADPH---hemoprotein reductase] + 4 H2O (R11813, EC 1.14.19.52)
* 2-(L-Cystein-S-yl)-2-(1H-indol-3-yl)acetonitrile + [Reduced NADPH---hemoprotein reductase] + Oxygen <=> (R)-Dihydrocamalexate + Hydrogen cyanide + [Oxidized NADPH---hemoprotein reductase] + 2 H2O (R11814, EC 1.14.19.52)
* (R)-Dihydrocamalexate + [Reduced NADPH---hemoprotein reductase] + Oxygen <=> Camalexin + CO2 + [Oxidized NADPH---hemoprotein reductase] + 2 H2O (R11815, EC 1.14.19.52)
* Nerolidol + [Reduced NADPH---hemoprotein reductase] + Oxygen <=> (3E)-4,8-Dimethylnona-1,3,7-triene + But-3-en-2-one + [Oxidized NADPH---hemoprotein reductase] + 2 H2O (R11949, EC 1.14.14.59)
* Ferruginol + [Reduced NADPH---hemoprotein reductase] + Oxygen <=> 11-Hydroxyferruginol + [Oxidized NADPH---hemoprotein reductase] + H2O (R11951, EC 1.14.14.60)
* 11-Hydroxyferruginol + 3 [Reduced NADPH---hemoprotein reductase] + 3 Oxygen <=> Carnosic acid + 3 [Oxidized NADPH---hemoprotein reductase] + 4 H2O (R11973, EC 1.14.14.61)
* Ferruginol + [Reduced NADPH---hemoprotein reductase] + Oxygen <=> Salviol + [Oxidized NADPH---hemoprotein reductase] + H2O (R11974, EC 1.14.14.62)
* beta-Amyrin + [Reduced NADPH---hemoprotein reductase] + Oxygen <=> Maniladiol + [Oxidized NADPH---hemoprotein reductase] + H2O (R11975, EC 1.14.14.63)
* beta-Amyrin + [Reduced NADPH---hemoprotein reductase] + Oxygen <=> Daturadiol + [Oxidized NADPH---hemoprotein reductase] + H2O (R11976, EC 1.14.14.64)
* Ferruginol + 2 [Reduced NADPH---hemoprotein reductase] + 2 Oxygen <=> Sugiol + 2 [Oxidized NADPH---hemoprotein reductase] + 3 H2O (R11977, EC 1.14.14.65)
* ent-2alpha-Hydroxyisokaurene + Oxygen + [Reduced NADPH---hemoprotein reductase] <=> ent-2alpha,3alpha-Dihydroxyisokaurene + H2O + [Oxidized NADPH---hemoprotein reductase] (R11978, EC 1.14.14.76)
* 11-Hydroxysugiol + [Reduced NADPH---hemoprotein reductase] + Oxygen <=> 11,20-Dihydroxysugiol + [Oxidized NADPH---hemoprotein reductase] + H2O (R11979, EC 1.14.14.67)
* 9beta-Pimara-7,15-diene + [Reduced NADPH---hemoprotein reductase] + Oxygen <=> 9beta-Pimara-7,15-diene-3beta-ol + [Oxidized NADPH---hemoprotein reductase] + H2O (R11980, EC 1.14.14.68)
* ent-Cassa-12,15-diene + 3 [Reduced NADPH---hemoprotein reductase] + 3 Oxygen <=> ent-3beta-Hydroxycassa-12,15-dien-2-one + 3 [Oxidized NADPH---hemoprotein reductase] + 4 H2O (R11981, EC 1.14.14.69)
* ent-Cassa-12,15-diene + [Reduced NADPH---hemoprotein reductase] + Oxygen <=> ent-Cassa-12,15-dien-2beta-ol + [Oxidized NADPH---hemoprotein reductase] + H2O (R11982, EC 1.14.14.69)
* ent-Cassa-12,15-dien-2beta-ol + [Reduced NADPH---hemoprotein reductase] + Oxygen <=> ent-Cassa-12,15-dien-2-one + [Oxidized NADPH---hemoprotein reductase] + 2 H2O (R11983, EC 1.14.14.69)
* ent-Cassa-12,15-dien-2-one + [Reduced NADPH---hemoprotein reductase] + Oxygen <=> ent-3beta-Hydroxycassa-12,15-dien-2-one + [Oxidized NADPH---hemoprotein reductase] + H2O (R11984, EC 1.14.14.69)
* ent-Cassa-12,15-dien-2beta-ol + [Reduced NADPH---hemoprotein reductase] + Oxygen <=> ent-Cassa-12,15-diene-2beta,3beta-diol + [Oxidized NADPH---hemoprotein reductase] + H2O (R11985, EC 1.14.14.69)
* ent-Cassa-12,15-diene-2beta,3beta-diol + [Reduced NADPH---hemoprotein reductase] + Oxygen <=> ent-3beta-Hydroxycassa-12,15-dien-2-one + [Oxidized NADPH---hemoprotein reductase] + 2 H2O (R11986, EC 1.14.14.69)
* 11-Hydroxyferruginol + [Reduced NADPH---hemoprotein reductase] + Oxygen <=> 11,20-Dihydroxyferruginol + [Oxidized NADPH---hemoprotein reductase] + H2O (R11987, EC 1.14.14.67)
* Sugiol + [Reduced NADPH---hemoprotein reductase] + Oxygen <=> 11-Hydroxysugiol + [Oxidized NADPH---hemoprotein reductase] + H2O (R11988, EC 1.14.14.60)
* Ferruginol + 3 [Reduced NADPH---hemoprotein reductase] + 3 Oxygen <=> Pisiferic acid + 3 [Oxidized NADPH---hemoprotein reductase] + 4 H2O (R11989, EC 1.14.14.61)
* 11-Hydroxyferruginol + 2 [Reduced NADPH---hemoprotein reductase] + 2 Oxygen <=> 11-Hydroxysugiol + 2 [Oxidized NADPH---hemoprotein reductase] + 3 H2O (R11990, EC 1.14.14.65)
* Cucurbitadienol + 2 [Reduced NADPH---hemoprotein reductase] + 2 Oxygen <=> 11-Oxocucurbitadienol + 2 [Oxidized NADPH---hemoprotein reductase] + 3 H2O (R12007, EC 1.14.14.71)
* Cucurbitadienol + [Reduced NADPH---hemoprotein reductase] + Oxygen <=> 11-Hydroxycucurbitadienol + [Oxidized NADPH---hemoprotein reductase] + H2O (R12008, EC 1.14.14.71)
* 11-Hydroxycucurbitadienol + [Reduced NADPH---hemoprotein reductase] + Oxygen <=> 11-Oxocucurbitadienol + [Oxidized NADPH---hemoprotein reductase] + 2 H2O (R12009, EC 1.14.14.71)
* (-)-Drimenol + [Reduced NADPH---hemoprotein reductase] + Oxygen <=> Drimendiol + [Oxidized NADPH---hemoprotein reductase] + H2O (R12010, EC 1.14.14.72)
* ent-Isokaurene + 2 Oxygen + 2 [Reduced NADPH---hemoprotein reductase] <=> ent-2alpha,3alpha-Dihydroxyisokaurene + 2 [Oxidized NADPH---hemoprotein reductase] + 2 H2O (R12058, EC 1.14.14.76)
* Albendazole + [Reduced NADPH---hemoprotein reductase] + Oxygen <=> Albendazole S-oxide + [Oxidized NADPH---hemoprotein reductase] + H2O (R12068, EC 1.14.14.73)
* Fenbendazole + [Reduced NADPH---hemoprotein reductase] + Oxygen <=> Fenbendazole S-oxide + [Oxidized NADPH---hemoprotein reductase] + H2O (R12069, EC 1.14.14.73)
* Albendazole + [Reduced NADPH---hemoprotein reductase] + Oxygen <=> Hydroxyalbendazole + [Oxidized NADPH---hemoprotein reductase] + H2O (R12070, EC 1.14.14.74)
* Fenbendazole + [Reduced NADPH---hemoprotein reductase] + Oxygen <=> 4'-Hydroxyfenbendazole + [Oxidized NADPH---hemoprotein reductase] + H2O (R12071, EC 1.14.14.75)
* Long-chain fatty acid + [Reduced NADPH---hemoprotein reductase] + Oxygen <=> omega-Hydroxy-long-chain fatty acid + [Oxidized NADPH---hemoprotein reductase] + H2O (R12072, EC 1.14.14.80)
* 14alpha-Methylsteroid + 3 [Reduced NADPH---hemoprotein reductase] + 3 Oxygen <=> Delta14-Steroid + Formate + 3 [Oxidized NADPH---hemoprotein reductase] + 4 H2O (R12118, EC 1.14.14.154)
* 14alpha-Methylsteroid + [Reduced NADPH---hemoprotein reductase] + Oxygen <=> 14alpha-Hydroxymethylsteroid + [Oxidized NADPH---hemoprotein reductase] + H2O (R12119, EC 1.14.14.154)
* 14alpha-Hydroxymethylsteroid + [Reduced NADPH---hemoprotein reductase] + Oxygen <=> 14alpha-Formylsteroid + [Oxidized NADPH---hemoprotein reductase] + 2 H2O (R12120, EC 1.14.14.154)
* 14alpha-Formylsteroid + [Reduced NADPH---hemoprotein reductase] + Oxygen <=> Delta14-Steroid + Formate + [Oxidized NADPH---hemoprotein reductase] + H2O (R12121, EC 1.14.14.154)
* Abietinol + 2 [Reduced NADPH---hemoprotein reductase] + 2 Oxygen <=> Abietate + 2 [Oxidized NADPH---hemoprotein reductase] + 3 H2O (R12122, EC 1.14.14.145)
* Abietal + [Reduced NADPH---hemoprotein reductase] + Oxygen <=> Abietate + [Oxidized NADPH---hemoprotein reductase] + H2O (R12123, EC 1.14.14.145)
* (+)-Germacrene A + 3 [Reduced NADPH---hemoprotein reductase] + 3 Oxygen <=> Germacrene A acid + 3 [Oxidized NADPH---hemoprotein reductase] + 4 H2O (R12128, EC 1.14.14.95)
* Germacra-1(10),4,11(13)-trien-12-ol + [Reduced NADPH---hemoprotein reductase] + Oxygen <=> Germacra-1(10),4,11(13)-trien-12-al + [Oxidized NADPH---hemoprotein reductase] + 2 H2O (R12129, EC 1.14.14.95)
* Germacra-1(10),4,11(13)-trien-12-al + [Reduced NADPH---hemoprotein reductase] + Oxygen <=> Germacrene A acid + [Oxidized NADPH---hemoprotein reductase] + H2O (R12130, EC 1.14.14.95)
* Germacrene A acid + [Reduced NADPH---hemoprotein reductase] + Oxygen <=> 6alpha-Hydroxygermacra-1(10),4,11(13)-trien-12-oate + [Oxidized NADPH---hemoprotein reductase] + H2O (R12131, EC 1.14.14.150)
* (+)-Pinoresinol + [Reduced NADPH---hemoprotein reductase] + Oxygen <=> (+)-Piperitol + [Oxidized NADPH---hemoprotein reductase] + 2 H2O (R12153, EC 1.14.19.74)
* (+)-Piperitol + [Reduced NADPH---hemoprotein reductase] + Oxygen <=> Sesamin + [Oxidized NADPH---hemoprotein reductase] + 2 H2O (R12154, EC 1.14.19.74)
* Iridotrial + [Reduced NADPH---hemoprotein reductase] + Oxygen <=> 7-Deoxyloganetate + [Oxidized NADPH---hemoprotein reductase] + H2O (R12182, EC 1.14.14.161)
* 2 ATP + 2 Cob(II)alamin + [Reduced NADPH---hemoprotein reductase] <=> 2 Triphosphate + 2 Cobamide coenzyme + [Oxidized NADPH---hemoprotein reductase] (R12183, EC 2.5.1.17)
* 2 ATP + 2 Cob(II)yrinate a,c diamide + [Reduced NADPH---hemoprotein reductase] <=> 2 Triphosphate + 2 Adenosyl cobyrinate a,c diamide + [Oxidized NADPH---hemoprotein reductase] (R12184, EC 2.5.1.17)
* Flavanone + [Reduced NADPH---hemoprotein reductase] + Oxygen <=> 2-Hydroxyflavanone + [Oxidized NADPH---hemoprotein reductase] + H2O (R12218, EC 1.14.14.162)
* Fraxetin + [Reduced NADPH---hemoprotein reductase] + Oxygen <=> Sideretin + [Oxidized NADPH---hemoprotein reductase] + H2O (R12223, EC 1.14.14.164)
* Dolabradiene + Oxygen + [Reduced NADPH---hemoprotein reductase] <=> 15,16-Epoxydolabrene + H2O + [Oxidized NADPH---hemoprotein reductase] (R12224, EC 1.14.14.159)
* 15,16-Epoxydolabrene + Oxygen + [Reduced NADPH---hemoprotein reductase] <=> 3beta-Hydroxy-15,16-epoxydolabrene + H2O + [Oxidized NADPH---hemoprotein reductase] (R12225, EC 1.14.14.159)
* (S)-beta-Macrocarpene + 3 Oxygen + 3 [Reduced NADPH---hemoprotein reductase] <=> Zealexin A1 + 4 H2O + 3 [Oxidized NADPH---hemoprotein reductase] (R12226, EC 1.14.14.160)
* (S)-beta-Macrocarpene + Oxygen + [Reduced NADPH---hemoprotein reductase] <=> [(4S)-4-(5,5-Dimethylcyclohex-1-en-1-yl)-cyclohex-1-en-1-yl]methanol + H2O + [Oxidized NADPH---hemoprotein reductase] (R12227, EC 1.14.14.160)
* [(4S)-4-(5,5-Dimethylcyclohex-1-en-1-yl)-cyclohex-1-en-1-yl]methanol + Oxygen + [Reduced NADPH---hemoprotein reductase] <=> (4S)-4-(5,5-Dimethylcyclohex-1-en-1-yl)cyclohex-1-ene-1-carbaldehyde + 2 H2O + [Oxidized NADPH---hemoprotein reductase] (R12228, EC 1.14.14.160)
* (4S)-4-(5,5-Dimethylcyclohex-1-en-1-yl)cyclohex-1-ene-1-carbaldehyde + Oxygen + [Reduced NADPH---hemoprotein reductase] <=> Zealexin A1 + H2O + [Oxidized NADPH---hemoprotein reductase] (R12229, EC 1.14.14.160)
* cis-trans-Nepetalactol + 3 [Reduced NADPH---hemoprotein reductase] + 3 Oxygen <=> 7-Deoxyloganetate + 3 [Oxidized NADPH---hemoprotein reductase] + 4 H2O (R12230, EC 1.14.14.161)
* cis-trans-Nepetalactol + [Reduced NADPH---hemoprotein reductase] + Oxygen <=> 7-Deoxyloganetic alcohol + [Oxidized NADPH---hemoprotein reductase] + H2O (R12231, EC 1.14.14.161)
* Indole-3-carbonyl nitrile + [Reduced NADPH---hemoprotein reductase] + Oxygen <=> 4-Hydroxyindole-3-carbonyl nitrile + [Oxidized NADPH---hemoprotein reductase] + H2O (R12232, EC 1.14.14.165)
* 7-Deoxyloganetic alcohol + [Reduced NADPH---hemoprotein reductase] + Oxygen <=> Iridotrial + [Oxidized NADPH---hemoprotein reductase] + 2 H2O (R12253, EC 1.14.14.161)
* Germacrene A acid + [Reduced NADPH---hemoprotein reductase] + Oxygen <=> 8beta-Hydroxygermacrene A acid + [Oxidized NADPH---hemoprotein reductase] + H2O (R12266, EC 1.14.14.168)
* 8beta-Hydroxygermacrene A acid + [Reduced NADPH---hemoprotein reductase] + Oxygen <=> 6alpha,8beta-Dihydroxygermacra-1(10),4,11(13)-trien-12-oate + [Oxidized NADPH---hemoprotein reductase] + H2O (R12267, EC 1.14.14.169)
* 8beta-Hydroxygermacrene A acid + [Reduced NADPH---hemoprotein reductase] + Oxygen <=> Eupatolide + [Oxidized NADPH---hemoprotein reductase] + 2 H2O (R12270, EC 1.14.14.169)
* Germacrene A acid + [Reduced NADPH---hemoprotein reductase] + Oxygen <=> 8alpha-Hydroxygermacra-1(10),4,11(13)-trien-12-oate + [Oxidized NADPH---hemoprotein reductase] + H2O (R12273, EC 1.14.14.170)
* Germacrene A acid + [Reduced NADPH---hemoprotein reductase] + Oxygen <=> 8-epi-Inunolide + [Oxidized NADPH---hemoprotein reductase] + 2 H2O (R12275, EC 1.14.14.170)
* Flavanone + [Reduced NADPH---hemoprotein reductase] + Oxygen <=> Flavone + [Oxidized NADPH---hemoprotein reductase] + 2 H2O (R12276, EC 1.14.19.76)
* Liquiritigenin + [Reduced NADPH---hemoprotein reductase] + Oxygen <=> 7,4'-Dihydroxyflavone + [Oxidized NADPH---hemoprotein reductase] + 2 H2O (R12277, EC 1.14.19.76)
* Naringenin + [Reduced NADPH---hemoprotein reductase] + Oxygen <=> Apigenin + [Oxidized NADPH---hemoprotein reductase] + 2 H2O (R12278, EC 1.14.19.76)
* Eriodictyol + [Reduced NADPH---hemoprotein reductase] + Oxygen <=> Luteolin + [Oxidized NADPH---hemoprotein reductase] + 2 H2O (R12279, EC 1.14.19.76)
* Tetrahydroalstonine + [Reduced NADPH---hemoprotein reductase] + Oxygen <=> Alstonine + [Oxidized NADPH---hemoprotein reductase] + 2 H2O + 2 H+ (R12282, EC 1.14.14.-)
* o-Methoxyphenol + [Reduced NADPH---hemoprotein reductase] + Oxygen <=> Catechol + [Oxidized NADPH---hemoprotein reductase] + Formaldehyde + H2O (R12301, EC 1.14.14.-)
* beta-Amyrin + [Reduced NADPH---hemoprotein reductase] + Oxygen <=> 16alpha-Hydroxy-beta-amyrin + [Oxidized NADPH---hemoprotein reductase] + H2O (R12367, EC 1.14.14.171)
* Fumiquinazoline F + 3 [Reduced NADPH---hemoprotein reductase] + 2 Oxygen <=> Fumiquinazoline F-indoline-2',3'-diol + 3 [Oxidized NADPH---hemoprotein reductase] + 2 H2O (R12418, EC 1.14.14.-)
* Roquefortine C + 2 [Reduced NADPH---hemoprotein reductase] + 2 Oxygen <=> Glandicoline A + 2 [Oxidized NADPH---hemoprotein reductase] + 3 H2O (R12441, EC 1.14.14.-)
* Glandicoline A + [Reduced NADPH---hemoprotein reductase] + Oxygen <=> Glandicoline B + [Oxidized NADPH---hemoprotein reductase] + H2O (R12442, EC 1.14.14.-)
* Roquefortine C + [Reduced NADPH---hemoprotein reductase] + Oxygen <=> N1-Hydroxy-roquefortine C + [Oxidized NADPH---hemoprotein reductase] + H2O (R12444, EC 1.14.14.-)
* N1-Hydroxy-roquefortine C + [Reduced NADPH---hemoprotein reductase] + Oxygen <=> Roquefortine L + [Oxidized NADPH---hemoprotein reductase] + 2 H2O (R12445, EC 1.14.14.-)
* Roquefortine L + [Reduced NADPH---hemoprotein reductase] + Oxygen <=> Glandicoline B + [Oxidized NADPH---hemoprotein reductase] + H2O (R12446, EC 1.14.14.-)
* Roquefortine F + [Reduced NADPH---hemoprotein reductase] + Oxygen <=> Neoxaline + [Oxidized NADPH---hemoprotein reductase] + H2O (R12448, EC 1.14.14.-)
* Chenodeoxycholate + [Reduced NADPH---hemoprotein reductase] + Oxygen <=> Cholic acid + [Oxidized NADPH---hemoprotein reductase] + H2O (R12550, EC 1.14.14.139)
* Abieta-8,11,13-triene + [Reduced NADPH---hemoprotein reductase] + Oxygen <=> Ferruginol + [Oxidized NADPH---hemoprotein reductase] + H2O (R12652, EC 1.14.14.175)
* Tryptamine + [Reduced NADPH---hemoprotein reductase] + Oxygen <=> Serotonin + [Oxidized NADPH---hemoprotein reductase] + H2O (R12659, EC 1.14.14.186, 1.14.-.-)
* Ultra-long-chain fatty acid + [Reduced NADPH---hemoprotein reductase] + Oxygen <=> Ultra-long-chain omega-hydroxy fatty acid + [Oxidized NADPH---hemoprotein reductase] + H2O (R12714, EC 1.14.14.177)
* 11-Oxocucurbitadienol + [Reduced NADPH---hemoprotein reductase] + Oxygen <=> 11-Carbonyl-20beta-hydroxycucurbitadienol + [Oxidized NADPH---hemoprotein reductase] + H2O (R12831, EC 1.14.14.-)
* 11-Carbonyl-20beta-hydroxycucurbitadienol + [Reduced NADPH---hemoprotein reductase] + Oxygen <=> 11-Carbonyl-2beta,20beta-dihydroxycucurbitadienol + [Oxidized NADPH---hemoprotein reductase] + H2O (R12832, EC 1.14.14.-)
* Cucurbitadienol + [Reduced NADPH---hemoprotein reductase] + Oxygen <=> 19-Hydroxycucurbitadienol + [Oxidized NADPH---hemoprotein reductase] + H2O (R12833, EC 1.14.14.-)
* 19-Hydroxycucurbitadienol + [Reduced NADPH---hemoprotein reductase] + Oxygen <=> 19,25-Dihydroxycucurbitadienol + [Oxidized NADPH---hemoprotein reductase] + H2O (R12834, EC 1.14.14.-)
* Cholesterol + [Reduced NADPH---hemoprotein reductase] + Oxygen <=> 22-Hydroxycholesterol + [Oxidized NADPH---hemoprotein reductase] + H2O (R12846, EC 1.14.14.-)
* 22-Hydroxycholesterol + [Reduced NADPH---hemoprotein reductase] + Oxygen <=> 22,26-Dihydroxycholesterol + [Oxidized NADPH---hemoprotein reductase] + H2O (R12847, EC 1.14.14.-)
* Xanthotoxin + [Reduced NADPH---hemoprotein reductase] + Oxygen <=> 5-Hydroxyxanthotoxin + [Oxidized NADPH---hemoprotein reductase] + H2O (R12858, EC 1.14.14.165)
* 2 ATP + 2 Cob(II)alamin + [Reduced NADPH---hemoprotein reductase] <=> 2 Diphosphate + 2 Orthophosphate + 2 Cobamide coenzyme + [Oxidized NADPH---hemoprotein reductase] (R12945, EC 2.5.1.154)
* Littorine + [Reduced NADPH---hemoprotein reductase] + Oxygen <=> Hyoscyamine aldehyde + [Oxidized NADPH---hemoprotein reductase] + 2 H2O (R12954, EC 1.14.14.195)
* 6-Deoxoteasterone + [Reduced NADPH---hemoprotein reductase] + Oxygen <=> 3-Dehydro-6-deoxoteasterone + [Oxidized NADPH---hemoprotein reductase] + 2 H2O (R12965, EC 1.14.19.79)
* 2alpha-Hydroxytaxusin + [Reduced NADPH---hemoprotein reductase] + Oxygen <=> 2alpha,7beta-Dihydroxytaxusin + [Oxidized NADPH---hemoprotein reductase] + H2O (R13018, EC 1.14.14.182)
* Taxusin + [Reduced NADPH---hemoprotein reductase] + Oxygen <=> 2alpha-Hydroxytaxusin + [Oxidized NADPH---hemoprotein reductase] + H2O (R13019, EC 1.14.14.183)
* 7beta-Hydroxytaxusin + [Reduced NADPH---hemoprotein reductase] + Oxygen <=> 2alpha,7beta-Dihydroxytaxusin + [Oxidized NADPH---hemoprotein reductase] + H2O (R13020, EC 1.14.14.183)
* (+)-exo-beta-Bergamotene + 2 [Reduced NADPH---hemoprotein reductase] + 3 Oxygen <=> 5-Dehydro-6-demethoxyfumagillol + 2 [Oxidized NADPH---hemoprotein reductase] + 3 H2O (R13117, EC 1.14.14.184)
* (+)-exo-beta-Bergamotene + [Reduced NADPH---hemoprotein reductase] + Oxygen <=> (5R)-Hydroxy-(+)-exo-beta-bergamotene + [Oxidized NADPH---hemoprotein reductase] + H2O (R13118, EC 1.14.14.184)
* (3S)-3-[2-Methyl-3-(3-methylbut-2-en-1-yl)oxiran-2-yl]-4-methylidenecyclohexan-1-one + [Reduced NADPH---hemoprotein reductase] + Oxygen <=> 5-Dehydro-6-demethoxyfumagillol + [Oxidized NADPH---hemoprotein reductase] + H2O (R13120, EC 1.14.14.184)
* 5alpha-Pregnane-3,20-dione + [Reduced NADPH---hemoprotein reductase] + Oxygen <=> 5alpha-Pregnan-17alpha-ol-3,20-dione + [Oxidized NADPH---hemoprotein reductase] + H2O (R13212, EC 1.14.14.19)
* Allopregnanolone + [Reduced NADPH---hemoprotein reductase] + Oxygen <=> 5alpha-Pregnane-3alpha,17alpha-diol-20-one + [Oxidized NADPH---hemoprotein reductase] + H2O (R13213, EC 1.14.14.19)
* 5alpha-Pregnane-3alpha,17alpha-diol-20-one + [Reduced NADPH---hemoprotein reductase] + Oxygen <=> Androsterone + Acetate + [Oxidized NADPH---hemoprotein reductase] + H2O (R13218, EC 1.14.14.32)
* 5,20-Epoxytax-11-en-4alpha-ol + [Reduced NADPH---hemoprotein reductase] + Oxygen <=> 5,20-Epoxytax-11-ene-4alpha,9alpha-diol + [Oxidized NADPH---hemoprotein reductase] + H2O (R13290, EC 1.14.14.185)
* Norfluorocurarine + [Reduced NADPH---hemoprotein reductase] + Oxygen <=> 18-Hydroxynorfluorocurarine + [Oxidized NADPH---hemoprotein reductase] + H2O (R13332, EC 1.14.14.188)
* Strychnine + [Reduced NADPH---hemoprotein reductase] + Oxygen <=> 10-Hydroxystrychnine + [Oxidized NADPH---hemoprotein reductase] + H2O (R13338, EC 1.14.14.189)
* beta-Colubrine + [Reduced NADPH---hemoprotein reductase] + Oxygen <=> 11-Demethylbrucine + [Oxidized NADPH---hemoprotein reductase] + H2O (R13340, EC 1.14.14.190)
* (19E)-Geissoschizine + Oxygen + [Reduced NADPH---hemoprotein reductase] + H+ <=> 3,17-Didehydrostemmadenine + [Oxidized NADPH---hemoprotein reductase] + 2 H2O (R13342, EC 1.14.19.80)
* (19E)-Geissoschizine + [Reduced NADPH---hemoprotein reductase] + Oxygen <=> Rhazimal + [Oxidized NADPH---hemoprotein reductase] + 2 H2O (R13378, EC 1.14.14.187)
* (19E)-Geissoschizine + Oxygen + [Reduced NADPH---hemoprotein reductase] <=> Akuammicine + Formate + [Oxidized NADPH---hemoprotein reductase] + H2O (R13381, EC 1.14.19.80)
* 21-Deoxycortisol + [Reduced NADPH---hemoprotein reductase] + Oxygen <=> 11beta-Hydroxyandrost-4-ene-3,17-dione + Acetate + [Oxidized NADPH---hemoprotein reductase] + H2O (R13460, EC 1.14.14.32)
* Taxa-4(20),11(12)-dien-5alpha-yl acetate + [Reduced NADPH---hemoprotein reductase] + Oxygen <=> 5,20-Epoxytaxa-11-en-4alpha-yl acetate + [Oxidized NADPH---hemoprotein reductase] + H2O (R13493, EC 1.14.14.191)
* 10-Deacetyl-1-deoxybaccatin III + [Reduced NADPH---hemoprotein reductase] + Oxygen <=> 10-Deacetylbaccatin III + [Oxidized NADPH---hemoprotein reductase] + H2O (R13494, EC 1.14.14.192)
* (S)-4-(1-Methylpyrrolidin-2-yl)-3-oxobutanoate + [Reduced NADPH---hemoprotein reductase] + Oxygen <=> Ecgonone + [Oxidized NADPH---hemoprotein reductase] + 2 H2O (R13495, EC 1.14.14.194)
* Littorine + [Reduced NADPH---hemoprotein reductase] + Oxygen <=> 3-Hydroxylittorine + [Oxidized NADPH---hemoprotein reductase] + H2O (R13503, EC 1.14.14.195)
* 4-(1-Methyl-2-pyrrolidinyl)-3-oxobutanoate + [Reduced NADPH---hemoprotein reductase] + Oxygen <=> Ecgonone + [Oxidized NADPH---hemoprotein reductase] + 2 H2O (R13546, EC 1.14.14.194)
* 5,20-Epoxytaxa-11-en-4alpha-yl acetate + [Reduced NADPH---hemoprotein reductase] + Oxygen <=> 5,20-Epoxy-9alpha-hydroxytaxa-11-en-4alpha-yl acetate + [Oxidized NADPH---hemoprotein reductase] + H2O (R13550, EC 1.14.14.185)

Comment
* Generic compound in reaction hierarchy

Cross-references
* PubChem: 5930
